# YtrA regulon

Organism: Staphylococcus aureus subsp. aureus N315
Source: RegPrecise 3
Regulator type: Transcription factor
Regulation mode: repressor
Size: 5 genes in 1 operons
Method: comparative genomics reconstruction; positions are relative to the first gene's start codon

Regulated operons:
Operon ytrA-ytrB-SA1746-SA1745-SA1744
  Site: TGTGTATATTGTATATATACA at -42 (score 6.8)
  ytrA (SA1748): transcription regulator GntR family
  ytrB (SA1747): ABC transporter (ATP-binding protein)
  SA1746: putative membrane protein
  SA1745: ABC transporter (ATP-binding protein)
  SA1744: putative membrane protein

Biological process: Hypothetical ABC transporter
Regulator family: GntR/Others
Regulator locus tag: SA1748
Regulog: YtrA - Staphylococcaceae
